Caption: illustrates the possible mechanisms that underlie VIP’s actions in SCN neurons. In all cases, we expect that VIP would activate VPAC2R to stimulate the AC/PKA signaling pathway. This VIP-activated cascade has at least three actions within the SCN including modulation of intrinsic voltage gated channels, presynaptic regulation of GABA release, and alterations in transcription via CREB.
Paper: Vasoactive Intestinal Peptide and the Mammalian Circadian System. Andrew M. Vosko, et al. Gen Comp Endocrinol. ;152(2-3):165-175. PMC1994114, F4
Pathway figure: illustrates the possible mechanisms that underlie VIP’s actions in SCN neurons
